MNXR121847: RXN-6424.c

Reaction: H(+) + 1-(3-aminopropyl)pyrrolinium + H2O = N-(3-aminopropyl)-4-aminobutanal
Mass and charge balanced.
Compounds:
- H(+) (MNXM1; mnx:PROTON), H, charge 1, SMILES [H+]
- 1-(3-aminopropyl)pyrrolinium (MNXM9552; chebi:18961), C7H15N2, charge 1, SMILES NCCC[N+]1=CCCC1
- H2O (WATER; mnx:WATER), H2O, charge 0, SMILES [H]O[H]
- N-(3-aminopropyl)-4-aminobutanal (MNXM5830; chebi:58869), C7H18N2O, charge 2, SMILES [NH3+]CCC[NH2+]CCCC=O

The same reaction in each source database:
- MetaCyc RXN-6424: N-(3-aminopropyl)-4-aminobutanal => 1-(3-aminopropyl)-pyrrolinium + H2O
- ModelSEED rxn24158 (RXN-6424.c): 1-(3-aminopropyl)-4-aminobutanal = H2O + 1-(3-aminopropyl)-pyrrolinium
- ModelSEED rxn30874 (RXN-6424; reac_857): 1-(3-aminopropyl)-4-aminobutanal = H2O + 1-(3-aminopropyl)-pyrrolinium
